PHGDH
Organism: Homo sapiens
Identifier: O43175
Protein name: D-3-phosphoglycerate dehydrogenase

Regulation collected from pathway and interaction resources:
1. MAP3K3 (Mitogen-activated protein kinase kinase kinase 3) acts on PHGDH [PhosphoPoint, SPIKE; PMID 14743216, 17145710]
2. PRKCZ (Protein kinase C zeta type) acts on PHGDH [PhosphoSite, iPTMnet; PMID 23374352]
3. PRKN (E3 ubiquitin-protein ligase parkin) inhibits PHGDH [SIGNOR; PMID 32478681]
4. Signalling regulators without a cited paper, each activates PHGDH: NDUFB9, TNFRSF9 [Wang]
5. Signalling regulators without a cited paper, each inhibits PHGDH: NR3C2, ORM1 [Wang]
6. SP1 (Transcription factor Sp1) induces transcription of PHGDH [ExTRI, SIGNOR, TRRUST, DoRothEA confidence D; PMID 15139021, 15364550, 18378410, 7592774]
7. HOXA10 (Homeobox protein Hox-A10) represses transcription of PHGDH [ExTRI, GEREDB, HOCOMOCO, SIGNOR, TRRUST, DoRothEA confidence A; PMID 19778996]
8. NFYA (Nuclear transcription factor Y subunit alpha) induces transcription of PHGDH [SIGNOR; PMID 18378410]
9. NFYB (Nuclear transcription factor Y subunit beta) induces transcription of PHGDH [ReMap, SIGNOR, DoRothEA confidence D; PMID 18378410]
10. NFYC (Nuclear transcription factor Y subunit gamma) induces transcription of PHGDH [SIGNOR; PMID 18378410]
11. Phosphorylation at Ser55 by PRKCZ [PhosphoSite]
12. Phosphorylation at Thr57 by PRKCZ [PhosphoSite]
13. Phosphorylation at Thr78 by PRKCZ [PhosphoSite]
14. Ubiquitination at Lys330 by PRKN [SIGNOR; PMID 32478681]
15. Binding partners, no direction known: EPN1 [HINT, IntAct; PMID 33961781, 35271311]

Intercellular roles and location: intracellular